Type: synthetic organic

Targets:
Estrogen receptor-α [ESR1] (agonist, partial agonist; pIC50 8.5; human; PMID 15658851)
Estrogen receptor-β [ESR2] (agonist, partial agonist; pIC50 7.9; human; PMID 15658851)

Ligand: lasofoxifene